SynGO synapse annotation of Pfn1
Organism: Mus musculus
Type: Gene Ontology causal activity model
Rationale: Fig 1A & B showthat PFN1 is downregulated in hippocampus when mice mature. FiG1C & D show that, when profilin 1 is knocked down in culture at DIV14, less spines are formed and that especially the more mature mushroom type spines are lost. This is not observed when profilin 1 is knocked down at DIV31 (Fig1C & E) suggesting that profilin 1 is no longer needed in more mature cells/networks. The reduction in spines is verified in organotypic hippocampal slices, knocking down Profilin 1 at DIV11 (Fig F-I). These data are mirrored in a reduction of mEPSC frequency, that could be explained by a reduction in functional synapses upon profilin 1 knock down (Fig 2D and E). However, no rescue experiments are performed to show that these effects are really profilin 1 specific. 26/10/2017 Pim - This paper compares the function of PFN1 and PFN2 at synapses. - PFN2a but not PFN1 influences spine motility, synapse function, and spine plasticity - Both PFN2a (reduces actin polymerization) and PFN1 (promotes actin polymerization) regulate actin dynamics in spines - Authors propose that there is a developmental difference between PFN1 and PFN2 since PFN1 is predominanty expressed at P0 and then is downregulated. - PFN1 but not PFN2 is able to rescue the spine morphology phenotype in FXS mouse model (characterized by immature spines). In conclusion: PFN1 seems to affect spine morphology in the developing CNS, whereas PFN2a affects spine morphology and synaptic transmission in the mature CNS. Both do this via modulation of the actin cytoskeleton (Fig.3) - 'modification' term is selected because the reorganization takes place after a cLTP stimulus.. Experimental description: M&M: "Unless otherwise specified, C57bl/6 animals were used..."

Annotated activities:
1. activity of Pfn1 [RNAi, cell-based assay, confocal microscopy, fluorescence recovery after photobleaching, patch-clamp recording: PMID 26951674]
   part of: modification of postsynaptic actin cytoskeleton (occurs in glutamatergic synapse (part of hippocampal formation)) [PMID 26951674]

Gene products: Pfn1